Organism: Homo sapiens

Receptors in cell-cell communication lists:
- PLXNA1 (Plexin-A1): listed by Baccin 2019 (via LIANA), CellChatDB (via LIANA), CellChatDB v2, CellTalkDB, ConnectomeDB2025, EMBRACE (via LIANA), LRdb, NicheNet v1, NicheNet v2, OmniPath ligrecextra, Ramilowski 2015, Raredon 2019, connectomeDB2020, iTALK; SEMA6 signalling; cell-cell contact; plasma membrane ligand; inferred from the human pair; literature supported; stimulation; Semaphorins; PMID 27533782, 14977921, 17145500, 22632726
- KDR (Vascular endothelial growth factor receptor 2): listed by Baccin 2019 (via LIANA), CellTalkDB, EMBRACE (via LIANA), LRdb, NicheNet v1, NicheNet v2, OmniPath ligrecextra, Ramilowski 2015, Raredon 2019, connectomeDB2020, iTALK; plasma membrane ligand; literature supported; stimulation; Semaphorins; PMID 14977921
- TREM2 (Triggering receptor expressed on myeloid cells 2): listed by Baccin 2019 (via LIANA), CellTalkDB, EMBRACE (via LIANA), LRdb, NicheNet v2, OmniPath ligrecextra, Ramilowski 2015, connectomeDB2020, iTALK; plasma membrane ligand; literature supported; PMID 16715077
- TYROBP (TYRO protein tyrosine kinase-binding protein): listed by Baccin 2019 (via LIANA), CellTalkDB, EMBRACE (via LIANA), LRdb, NicheNet v2, OmniPath ligrecextra, Ramilowski 2015, connectomeDB2020, iTALK; plasma membrane ligand; literature supported; PMID 26198319, 32196115, 16715077
- PLXNA1+TREM2+TYROBP: listed by CellChatDB (via LIANA), CellChatDB v2, CellPhoneDB (via LIANA), CellPhoneDB v5, LIANA consensus, OmniPath ligrecextra; SEMA6 signalling; cell-cell contact; Signaling by Semaphorin; ligand-receptor; PMID 22325954
- KDR+PLXNA1: listed by CellChatDB (via LIANA), CellPhoneDB (via LIANA), Cellinker (via LIANA), LIANA consensus, OmniPath ligrecextra; PMID 19176370, 22325954, 14977921
- PLXNA4 (Plexin-A4): listed by Cellinker (via LIANA), ConnectomeDB2025, NicheNet v1, NicheNet v2; inferred from the human pair; predicted; PMID 14977921
- PLXNA1+KDR: listed by CellChatDB v2, CellPhoneDB v5, ICELLNET v2; SEMA6 signalling; cell-cell contact; Signaling by Semaphorin; ligand-receptor; Semaphorin; PMID 22325954, 19176370
- PLXNC1 (Plexin-C1): listed by Cellinker (via LIANA), NicheNet v2
- NRCAM (Neuronal cell adhesion molecule): listed by ConnectomeDB2025; inferred from the human pair; PMID 22632726
- PLXNA1+TREM2: listed by Cellinker (via LIANA)
- PLXNA2 (Plexin-A2): listed by NicheNet v1; predicted
- PLXNA3 (Plexin-A3): listed by NicheNet v1; predicted

Ligand: SEMA6D
Protein name: Semaphorin-6D